Dimethyldithiocarbamate
Mus musculus, Comparative Toxicogenomics Database, MeSH D004125

Dimethyldithiocarbamate affects the expression of protein:
- Casp1, Nlrp3 (PMID 25929180)
